MNXR182296: RXN-8707.c.metaexp.NAD_NADH

Reaction: NADH (MNXM10) + H(+) (MNXM1) + O2 (MNXM735438) + tryptamine (MNXM806) = serotonin (MNXM357) + NAD(+) (MNXM8) + H2O (WATER)
Mass and charge balanced.
Compounds:
- NADH (MNXM10; chebi:57945), C21H27N7O14P2, charge -2, SMILES NC(=O)C1=CN([C@@H]2O[C@H](COP(=O)([O-])OP(=O)([O-])OC[C@H]3O[C@@H](N4C=NC5=C4N=CN=C5N)[C@H](O)[C@@H]3O)[C@@H](O)[C@H]2O)C=CC1
- H(+) (MNXM1; mnx:PROTON), H, charge 1, SMILES [H+]
- O2 (MNXM735438; chebi:15379), O2, charge 0, SMILES O=O
- tryptamine (MNXM806; chebi:57887), C10H13N2, charge 1, SMILES [NH3+]CCC1=CNC2=CC=CC=C12
- serotonin (MNXM357; chebi:350546), C10H13N2O, charge 1, SMILES [NH3+]CCC1=CNC2=C1C=C(O)C=C2
- NAD(+) (MNXM8; chebi:57540), C21H26N7O14P2, charge -1, SMILES NC(=O)C1=CC=C[N+]([C@@H]2O[C@H](COP(=O)([O-])OP(=O)([O-])OC[C@H]3O[C@@H](N4C=NC5=C4N=CN=C5N)[C@H](O)[C@@H]3O)[C@@H](O)[C@H]2O)=C1
- H2O (WATER; mnx:WATER), H2O, charge 0, SMILES [H]O[H]
EC numbers: 1.14.13.-

The same reaction in each source database:
- ModelSEED rxn37362 (RXN-8707.c.metaexp.NAD_NADH): NADH + O2 + H+ + Tryptamine = H2O + NAD + Serotonin
- ModelSEED rxn37364 (RXN-8707.r.metaexp.NAD_NADH): NADH + O2 + H+ + Tryptamine = H2O + NAD + Serotonin
